Kv7.1 channel complex
Organism: Homo sapiens
Complex Portal accession: CPX-902
Assembly: Heterotetramer

Voltage-dependent potassium channels that plays major roles in tuning neuronal and cardiomyocyte excitability by acting as a brake for neuronal firing and by controlling cardiomyocyte repolarization. Calmodulin acts as obligate subunit of the Kv7.1 channel.

Properties: The complex formed between the proximal C terminus and CaM has a very large buried surface area of 3921 A^2. The interactions are predominantly van der Waals and hydrophobic in nature, although ten hydrogen bonds are detected.

Gene Ontology: membrane (GO:0016020); voltage-gated potassium channel complex (GO:0008076); voltage-gated potassium channel activity (GO:0005249); potassium ion transmembrane transport (GO:0071805)

Components:
1. calcium(2+) (CHEBI:29108), 8 copies
2. KCNQ1 (Potassium voltage-gated channel subfamily KQT member 1, UniProt P51787), 2 copies
3. one of CALM1 (Calmodulin-1, UniProt P0DP23), CALM2 (Calmodulin-2, UniProt P0DP24), CALM3 (Calmodulin-3, UniProt P0DP25), 2 copies

Disease: Long QT syndrome [MONDO:0019171]: a heart disorder characterized by a prolonged QT interval on the ECG and polymorphic ventricular arrhythmias. They cause syncope and sudden death in response to exercise or emotional stress, and can present with a sentinel event of sudden cardiac death in infancy.
PDB structures: 4umo, 4v0c, 6uzz
Evidence: physical interaction evidence used in manual assertion (ECO:0000353); intact:EBI-16130287
References: PMID 25441029, PMID 16556866